Relations between molecules in a Homo sapiens pathway from HumanCyc.
These relations were computed from reaction records, so a cited paper may support only one of the underlying steps.

OGA catalyses a step that precedes the step catalysed by OGT [PMID 2137449, 11788610].
OGT catalyses a step that precedes the step catalysed by OGA [PMID 2137449, 11788610].
N-acetyl-beta-D-glycosaminyl glycopeptide is consumed under control of OGA [PMID 11788610].
UDP-N-acetyl-alpha-D-glucosamine(2-) is consumed under control of OGT [PMID 2137449, 30770249, 31672932].
N-acetyl-beta-D-glycosaminyl glycopeptide is used to produce N-acetyl-D-glucosamine.
UDP-N-acetyl-alpha-D-glucosamine(2-) is used to produce N-acetyl-beta-D-glycosaminyl glycopeptide; UDP(3-) [PMID 1329093, 1702225, 1827260, 3740419, 4337336, 5063602 and 87 more].
OGA controls production of N-acetyl-D-glucosamine [PMID 11788610].
OGT controls production of N-acetyl-beta-D-glycosaminyl glycopeptide [PMID 2137449]; UDP(3-) [PMID 2137449, 30770249, 31672932].

Genes (2): OGA, OGT
Small molecules (4): N-acetyl-D-glucosamine; N-acetyl-beta-D-glycosaminyl glycopeptide; UDP(3-); UDP-N-acetyl-alpha-D-glucosamine(2-)

Pathway: protein O-[N-acetyl]-glucosylation